Heme Biosynthesis (MetaCyc pathway class)

ModelSEED biochemistry holds 30 reactions in this class.

Broader classes: Porphyrin Compound Biosynthesis; Cofactor, Prosthetic Group, Electron Carrier, and Vitamin Biosynthesis

Narrower classes: Heme b Biosynthesis; Tetrapyrrole Biosynthesis

Pathways whose reactions all fall in this class (11):
- heme a biosynthesis (5 reactions)
- heme b biosynthesis I (aerobic) (5 reactions)
- heme b biosynthesis II (anaerobic) (4 reactions)
- heme b biosynthesis III (from siroheme) (3 reactions)
- heme b biosynthesis IV (Gram-positive bacteria) (5 reactions)
- heme d1 biosynthesis (3 reactions)
- superpathay of heme b biosynthesis from glutamate (13 reactions)
- superpathway of b heme biosynthesis from glycine (9 reactions)
- superpathway of heme b biosynthesis from uroporphyrinogen-III (7 reactions)
- tetrapyrrole biosynthesis I (from glutamate) (8 reactions)
- tetrapyrrole biosynthesis II (from glycine) (4 reactions)